Disease: Heimler syndrome
KEGG disease H00204
Category: Inherited metabolic disorder, Peroxisomal disease

Heimler syndrome (HS) is a rare recessive disorder characterized by sensorineural hearing loss, amelogenesis imperfecta, nail abnormalities, and occasional or late-onset retinal pigmentation. It has been reported that HS is caused by hypomorphic mutations in the peroxisome biogenesis genes PEX1 and PEX6. HS is considered the mildest end of Zellweger syndrome spectrum disorders.

[Genes]
(HMLR1) PEX1 (peroxisomal biogenesis factor 1)
(HMLR2) PEX6 (peroxisomal biogenesis factor 6)

[Pathways]
Peroxisome (hsa04146)

[Parent group]
Peroxisome biogenesis disorder

[Classification]
Human diseases in ICD-11 classification > 20 Developmental anomalies > Multiple developmental anomalies or syndromes > LD27  Syndromes with skin or mucosal anomalies as a major feature

[Cross-references]
ICD-11: LD27.0Y
MeSH: C535994
OMIM: 234580 616617

[References]
Barillari MR et al. Mild form of Zellweger Spectrum Disorders (ZSD) due to variants in PEX1: Detailed clinical investigation in a 9-years-old female. Mol Genet Metab Rep 24:100615 (2020) doi:10.1016/j.ymgmr.2020.100615
Ratbi I et al. Heimler Syndrome Is Caused by Hypomorphic Mutations in the Peroxisome-Biogenesis Genes PEX1 and PEX6. Am J Hum Genet 97:535-45 (2015) PMID:26387595 [PEX1, PEX6]
